Protein: HMGA1 (high mobility group AT-hook 1)
Species: Homo sapiens
Database: PhosphoSitePlus regulatory sites
Protein type: DNA-binding
UniProt: P17096-2

Modified sites with a known effect (8):
- S36 phosphorylation: PRKQPPVsPGTALVG | function: molecular association, regulation | other binding: DNA (induced) | note: Cdc2 phosphorylated HMGA1 has lower binding affinity than  HIPK2 phosphorylated HMGA1. | PMID 17960875
- T53 phosphorylation: KEPSEVPtPKRPRGR | function: molecular association, regulation | other binding: DNA (induced) | note: Cdc2 phosphorylated HMGA1 has lower binding affinity than  HIPK2 phosphorylated HMGA1. | PMID 17960875
- K54 acetylation: RGRPKGSkNKGAAKT | domain AT_hook | process: apoptosis, induced | PMID 11389094
- K60 acetylation: SKNKGAAkTRKTTTT | process: apoptosis, induced | PMID 11389094
- K65 acetylation: RGRPKGSkNKGAAKT | domain AT_hook | function: molecular association, regulation | process: transcription, inhibited | protein binding: NFkB-p100 (disrupted) | other binding: DNA (disrupted) | note: disrupts HMGA1/NF-kB cooperative complex and IFNB enhanceosome, prevents post induction turnoff in virus-induced ttanscription | PMID 11498590; 9809067
- K71 acetylation: SKNKGAAkTRKTTTT | function: molecular association, regulation; acetylation | process: transcription, induced | protein binding: NFkB-p105 (induced); ATF-2 (induced); NFkB-p65 (induced) | note: optimum activation of transcription without effect on postinduction turnoff ; enhanceosome assembly, inhibits acetylation at K65 | PMID 11498590; 9809067
- T78 phosphorylation: KTRKTTTtPGRKPRG | function: molecular association, regulation | other binding: DNA (induced) | note: Cdc2 phosphorylated HMGA1 has lower binding affinity than  HIPK2 phosphorylated HMGA1. | PMID 17960875
- S99 phosphorylation: KEEEEGIsQESSEEE | process: cell growth, induced | PMID 29038488
